Reaction catalysed:
- L-tryptophan + 2-oxoglutarate = indole-3-pyruvate + L-glutamate
Rhea reactions: L-tryptophan + 2-oxoglutarate = indole-3-pyruvate + L-glutamate (RHEA:14093)
Cofactors recorded on its proteins: pyridoxal 5'-phosphate (6)
Pathways recorded on its proteins:
- Plant hormone metabolism; auxin biosynthesis (5)

Swiss-Prot proteins (6 in 2 organisms):
- Arabidopsis thaliana (Mouse-ear cress): ISS1 (Q9C969), TAA1 (Q9S7N2), TAR1 (Q9LR29), TAR2 (Q94A02)
- Oryza sativa subsp. japonica (Rice): TAR1 (Q0DKE8), TAR2 (Q5VQG8)

This is EC 2.6.1.27, tryptophan transaminase.
Other names: tryptophan aminotransferase
Class: Transferases (EC 2.-.-.-) > Transferring nitrogenous groups (EC 2.6.-.-) > Transaminases (EC 2.6.1.-)
Comments:
- Also acts on 5-hydroxytryptophan and, to a lesser extent, on the phenyl amino acids.
